hydrobupropion
Homo sapiens, Comparative Toxicogenomics Database, MeSH C496216

Interactions in context:
- CYP2C19 gene polymorphism affects the abundance of hydrobupropion (PMID 25187485)
